N-(aminomethyl)urea + H2O = N-(hydroxymethyl)urea + NH4(+)
Rhea reaction RHEA:13901

Participants:
- N-(aminomethyl)urea [N-(ammoniomethyl)urea]: CHEBI:57431; formula C2H8N3O, charge 1; SMILES NC(=O)NC[NH3+]
- H2O [water]: CHEBI:15377; formula H2O, charge 0; SMILES O
- N-(hydroxymethyl)urea: CHEBI:16481; formula C2H6N2O2, charge 0; SMILES NC(=O)NCO
- NH4(+) [ammonium]: CHEBI:28938; formula H4N, charge 1; SMILES [NH4+]
Reaction SMILES (left to right): NC(=O)NC[NH3+].[H]O[H]>>NC(=O)NCO.[H][N+]([H])([H])[H]
Status: approved, chemically balanced.
Cross-references: MetaCyc RXN-13201; KEGG R05172
Comment: This reaction can occur spontaneously. RHEA:13901 part of RHEA:15929 Published in: Jahns, T., Schepp, R., Kaltwasser, H. Purification and characterisation of an enzyme from a strain of Ochrobactrum anthroπ that degrades condensation products of urea and formaldehyde (ureaform). Can. J. Microbiol. 43 (1997) 1111–1117. DOI: 10.1139/m97-159 Koivunen, M.E., Morisseau, C., Newman, J.W., Horwath, W.R. and Hammock, B.D. Purification and characterization of a methylene urea-hydrolyzing enzyme from Rhizobium radiobacter (Agrobacterium tumefaciens). Soil Biol. Biochem. 35 (2003) 1433–1442. DOI: 10.1016/S0038-0717(03)00237-2
